Pathway figure: Vicious cycle in osteolytic bone metastasis
Paper: Tumor metastasis to bone. Mandeep S Virk, et al. Arthritis Res Ther. 2007;9(Suppl 1):S5-S5. PMC1924520, F1
Automatic matches of the figure's words to Homo sapiens gene names (unchecked): IL11, TNFRSF11A, TNF, GDF6, TNFRSF11B, PTHLH, GDF1, TNFSF11, TGFB3, CXCL8, BMP8A, BMP1, CSF1, IL6, IL1B, GDF3, TGFB1, TGFB2, IL1R1, BMP5, GDF5, IL19, GDF7, BMP15, IL1A, GDF2, BMP3, BMP4, BMP10, BMP8B, BMP2, BMP7, BMP6

Caption: Vicious cycle in osteolytic bone metastasis. The pro-osteolytic factors secreted by the tumor cells (PTHrP, IL-1, IL-8, IL-11, soluble RANKL, TNF-α, and PGE) promote osteolysis by stimulating osteoclast formation and maturation. The growth factors secreted following osteolysis (BMP, IGF, and TGF-β) are stimulatory for tumor growth, which results in increased tumor burden and eventually more osteolysis. The inset delineates the regulation of osteoclast formation and activation. RANKL on the osteoblast/stromal cells interacts with the RANK on the osteoclast precursors in the presence of M-CSF to stimulate their differentiation into mature osteoclasts. An alternate pathway (RANKL independent) of osteoclast differentiation (mediated by IL-1 and its receptor IL-1R on the osteoclast) is also shown. BMP, bone morphogenetic protein; IGF, insulin-like growth factor; M-CSF, macrophage colony-stimulating factor; OB, osteoblast; OCL, osteoclast; PG, prostaglandin; PTHrP, parathyroid hormone related peptide; IL, interleukin; RANKL, receptor activator of nuclear factor-κB ligand; TGF, transforming growth factor; TNF, tumor necrosis factor.
